Organism: Shewanella putrefaciens CN-32
Source: RegPrecise 3
Regulator type: Transcription factor
Regulation mode: repressor
Size: 16 genes in 5 operons
Method: comparative genomics reconstruction; positions are relative to the first gene's start codon

Regulated operons:
Operon omp(Ara)
  Site: ATGTAATACAATACTACTG at -503 (score 5.4)
  omp(Ara) (Sputcn32_2048): Arabinose-regulated TonB-dependent outer membrane receptor
Operon abnA-araL
  Site: CAGTAGTATTGTATTACAT at -88 (score 5.4)
  abnA (Sputcn32_2047): Arabinan endo-1,5-alpha-L-arabinosidase (EC 3.2.1.99)
  araL (Sputcn32_2046): L-arabinolactonase (EC 3.1.1.15)
Operon arb43
  Site: TGGTATTACTATAATACTA at -45 (score 6.1)
  arb43 (Sputcn32_2063): Hypothetical glycoside hydrolase, family 43, similar to arabinosidase
Operon araC-araY-araM-araU-araV-araW-araZ-abfA1
  Site: TAGTATTATAGTAATACCA at -178 (score 6.1)
  araC (Sputcn32_2062): L-arabonate dehydratase (EC 4.2.1.25)
  araY (Sputcn32_2061): predicted L-arabinose 1-dehydrogenase (EC 1.1.1.46)
  araM (Sputcn32_2060): L-arabinose-specific 1-epimerase (mutarotase)
  araU (Sputcn32_2059): Predicted L-arabinose ABC transport system, periplasmic arabinose-binding protein
  araV (Sputcn32_2058): Predicted L-arabinose ABC transport system, ATP-binding protein
  araW (Sputcn32_2057): Predicted L-arabinose ABC transport system, permease protein 1
  araZ (Sputcn32_2056): Predicted L-arabinose ABC transport system, permease protein 2
  abfA1 (Sputcn32_2055): Alpha-L-arabinofuranosidase II precursor (EC 3.2.1.55), periplasmic
Operon araB-araD-araA-araX
  Sites: AAATAATATTGTAATACCA at -107 (score 5.3); TAGTAGTATTGTAGTACTA at -80 (score 6.1)
  araB (Sputcn32_2068): Ribulokinase (EC 2.7.1.16)
  araD (Sputcn32_2067): L-ribulose-5-phosphate 4-epimerase (EC 5.1.3.4)
  araA (Sputcn32_2066): L-arabinose isomerase (EC 5.3.1.4)
  araX (Sputcn32_2065): Hypothetical phosphoglucomutase family hydrolase in arabinose utilization cluster

Regulon: AraR regulon
Biological process: Arabinose utilization
Effector: Arabinose
Regulator family: GntR/Others
Regulator locus tag: Sputcn32_2064
Regulog: AraR - Shewanellaceae
